Organism: Homo sapiens
Type: enzyme
EC: 6.3.4.16
Location: Mitochondrion
General function: Involved in catalytic activity
Specific function: Involved in the urea cycle of ureotelic animals where the enzyme plays an important role in removing excess ammonia from the cell.
Domains: CPSase_L_chain (PF00289), CPSase_L_D2 (PF02786), CPSase_L_D3 (PF02787), CPSase_sm_chain (PF00988), GATase (PF00117), MGS (PF02142)

Reactions
reaction R00149 (experimental data)

Pathways
2-Hydroxyglutric Aciduria (D And L Form) (SMP00136); 4-Hydroxybutyric Aciduria/Succinic Semialdehyde Dehydrogenase Deficiency (SMP00243); Alanine, aspartate and glutamate metabolism (map00250); Arginine and proline metabolism (map00330); Arginine and proline metabolism (map00330); Arginine: Glycine Amidinotransferase Deficiency (AGAT Deficiency) (SMP00362); Argininemia (SMP00357); Argininosuccinic Aciduria (SMP00003); Carbamoyl Phosphate Synthetase Deficiency (SMP00002); Citrullinemia Type I (SMP00001); Creatine deficiency, guanidinoacetate methyltransferase deficiency (SMP00504); Glutamate Metabolism (SMP00072); Guanidinoacetate Methyltransferase Deficiency (GAMT Deficiency) (SMP00188); Homocarnosinosis (SMP00385); Hyperinsulinism-Hyperammonemia Syndrome (SMP00339); Hyperornithinemia with gyrate atrophy (HOGA) (SMP00505); Hyperornithinemia-hyperammonemia-homocitrullinuria [HHH-syndrome] (SMP00506); Hyperprolinemia Type I (SMP00361); Hyperprolinemia Type II (SMP00360); L-arginine:glycine amidinotransferase deficiency (SMP00507); Nitrogen metabolism (map00910); Ornithine Aminotransferase Deficiency (OAT Deficiency) (SMP00363); Ornithine Transcarbamylase Deficiency (OTC Deficiency) (SMP00205); Prolidase Deficiency (PD) (SMP00207); Prolinemia Type II (SMP00208); Succinic semialdehyde dehydrogenase deficiency (SMP00567); Urea Cycle (SMP00059)

Associated metabolites
Carbamoyl phosphate; Ammonia; Adenosine triphosphate; N-Acetyl-L-alanine; N-Acetyl-L-glutamic acid; ADP; Phosphate; Carbon dioxide; Water; Carglumic acid (PMID 18516804, 19106093, 21207059); Carbamoyl

Gene Ontology
Biological process: response to zinc ion; response to drug; response to starvation; triglyceride catabolic process; cellular response to glucagon stimulus; response to lipopolysaccharide; midgut development; response to amino acid stimulus; response to amine stimulus; urea cycle; cellular response to cAMP; cellular response to oleic acid; response to growth hormone stimulus; positive regulation of vasodilation; cellular response to fibroblast growth factor stimulus; hepatocyte differentiation; response to food; anion homeostasis; carbamoyl phosphate biosynthetic process; citrulline biosynthetic process; glutamine catabolic process; glycogen catabolic process; homocysteine metabolic process; nitric oxide metabolic process; response to dexamethasone stimulus
Cellular component: mitochondrial inner membrane; mitochondrial nucleoid; protein complex; nucleolus
Function: binding; catalytic activity; nucleoside binding; purine nucleoside binding; adenyl nucleotide binding; adenyl ribonucleotide binding; atp binding; ligase activity; ligase activity, forming carbon-nitrogen bonds; carbamoyl-phosphate synthase activity
Molecular function: ATP binding; calcium ion binding; endopeptidase activity; phospholipid binding; modified amino acid binding; carbamoyl-phosphate synthase (ammonia) activity; glutamate binding
Process: metabolic process; nitrogen compound metabolic process; cellular metabolic process; cellular amino acid and derivative metabolic process; cellular amino acid metabolic process; glutamine family amino acid metabolic process; glutamine metabolic process

References
PMID 14702039, PMID 17974005, PMID 1840546, PMID 9711878, PMID 12853138, PMID 12955727, PMID 12655559, PMID 11474210, PMID 11407344, PMID 15617192, PMID 15164414, PMID 17310273, PMID 20520828

Protein: Carbamoyl-phosphate synthase [ammonia], mitochondrial (gene CPS1, UniProt P31327, HMDBP00359, locus 2q35); also called CPSase I, Carbamoyl-phosphate synthetase I